Grin2c
Organism: Mus musculus
Protein name: Glutamate receptor ionotropic, NMDA 2C

Ligands in cell-cell communication lists:
Il16 (Pro-interleukin-16): listed by Baccin 2020, Cain 2020, CellTalkDB, LIANA mouse consensus, NicheNet v1, OmniPath ligrecextra, Skelly 2018, Yuzwa 2016; predicted; Interleukin; secreted ligand; curators' verdict: not expressed; PMID 10479680
D-Serine: listed by MEBOCOST; metabolite receptor
Glu (made or released through Gls+Slc17a6+Slc17a7+Slc17a8): listed by NeuronChatDB; Neurotransmitter
Glycine: listed by MEBOCOST; metabolite receptor
L-Aspartic acid: listed by MEBOCOST; metabolite receptor
L-Glutamic acid: listed by MEBOCOST; metabolite receptor